HMGB1-mediated EBI post-SAH
HMGB1-Mediated Neuroinflammatory Responses in Brain Injuries: Potential Mechanisms and Therapeutic Opportunities. Yam Nath Paudel, et al. Int J Mol Sci. 2020 Jul;21(13):4609. PMC7370155, F2

HMGB1-mediated EBI post-SAH. During SAH, after a HMGB1 translocation from nucleus to cytosol, extracellular HMGB1 interacts with TLR4 (via MD-2) and RAGE (via Ras) and initiates the MyD88 and JAK pathways. HMGB1 is also able to stimulate ERK1/ERK2 pathways. HMGB1 drives an inflammatory cascade via the JAK-STAT signaling pathway following SAH which ultimately resulted in the translocation of NF-κB p-65 to the nucleus to activate transcription of pro-inflammatory genes (IL-1β and TNF-α). In addition, HMGB1 also amplifies the secretion of VCAM, ICAM and E-selectin. In this regard, HMGB1 mediate the early brain injury (EBI) followed SAH as well as vascular remodeling post-SAH (mainly by triggering VSMCs via IFN-γ interaction). SAH, Subarachnoid hemorrhage; HMGB1, High mobility group box 1; TLR4, Toll-like receptor 4; RAGE, Receptor for advanced glycation end products; MD-2, Myeloid differentiation factor-2; MyD88, Myeloid differentiation response protein 88; ERK, Extracellular signal-related kinase; JAK, Janus kinase; NF-κB, Nuclear factor κ light chain enhancer of activated B cells; EBI, Early brain injury; VSMCs, Vascular smooth muscle cells; VCAM, Vascular cell-adhesion molecule; ICAM, Intercellular adhesion molecule.

Text mining of the figure suggests these Homo sapiens genes: HMGB1, TLR2, TLR4, MYD88, JAK2, TIRAP, STAT3, TRAF6
